TFEB (Homo sapiens): relations recorded in Comparative Toxicogenomics Database
Gene-to-gene relations here were derived automatically, often by joining two papers through a shared chemical. They need not mean that one gene acts on the other.

TFEB changes the state of MAP1LC3A [PMID 29650965].
TFEB controls expression of ATG12 [PMID 29307831]; ATG5 [PMID 29307831]; ATG7 [PMID 29307831]; ATP6V0D1 [PMID 29307831]; CTSB [PMID 23000516, 29307831]; CTSD [PMID 33642520, 35550146]; LAMP1 [PMID 23000516, 29307831, 33462182, 35550146]; MAP1LC3B [PMID 29307831]; SQSTM1 [PMID 32702505, 35550146]; UVRAG [PMID 29307831].
TFEB has its expression controlled by NOG [PMID 27188386]; PINK1 [PMID 28366621].
TFEB is affected by (+)-catechin [PMID 24763279]; 17beta-estradiol [PMID 20660070]; 3-chloropropane-1,2-diol [PMID 32702505, 34812491]; 4-hydroxynon-2-enal [PMID 35550146]; Arsenic Trioxide [PMID 29307831]; FR900359 [PMID 37730182]; N-acetyl-L-cysteine [PMID 29307831, 29945972, 33462182, 35550146]; Selenium [PMID 19244175]; Silver [PMID 28987793]; Vitamin E [PMID 19244175]; amiodarone [PMID 25881747]; antimycin A [PMID 28366621]; apilimod [PMID 28104689, 28350209]; aristolochic acid A [PMID 33212167]; benzo[a]pyrene [PMID 27901495]; benzo[e]pyrene [PMID 30157460]; beta-cyclodextrin [PMID 28366621]; celecoxib [PMID 33160981]; cisplatin [PMID 27594783]; cyclosporin A [PMID 27989131, 29650965]; dorsomorphin [PMID 27188386]; entinostat [PMID 27188386]; fluphenazine [PMID 28366621]; ginsenoside Rb1 [PMID 34812491]; imatinib methanesulfonate [PMID 35182693].
TFEB is affected by methapyrilene [PMID 30157460]; okadaic acid [PMID 29945972]; oligomycin A [PMID 28366621]; oxidopamine [PMID 33160981]; paraquat [PMID 33160981]; prochlorperazine [PMID 28366621]; progesterone [PMID 20660070]; sirolimus [PMID 28366621, 37951334]; sodium arsenite [PMID 20816728]; tacrolimus hydrate [PMID 29650965]; tamibarotene [PMID 17229644]; triclosan [PMID 30510588]; trifluoperazine [PMID 28366621]; tris(2-butoxyethyl) phosphate [PMID 29024780]; urethane [PMID 28818685]; valproic acid [PMID 23179753, 24383497, 24935251, 25979313, 26272509, 27188386 and 1 more]; vorinostat [PMID 27188386].